Reaction: H2O + Mycophenolyl-CoA <-> Coenzyme A + Mycophenolic acid (SABIO-RK)

Penicillium brevicompactum: Carboxylic ester hydrolases (EC 3.1.1), mpaH' (A0A0B5LB55). Source: Compartmentalized biosynthesis of mycophenolic acid (PMID 31209052).
  - Mycophenolyl-CoA + H2O => Mycophenolic acid + Coenzyme A